# C5a-C6a:C1a+*-*+O6a:C1b+O5a-C1b+O6a
KEGG reaction class RC02280 (atom-type changes at the reaction centre, the different atoms and the matched atoms)

Substrate-product pairs:
  2-n-Propyl-4-oxopentanoic acid / 2-Propylsuccinic acid

Reactions:
  2-n-Propyl-4-oxopentanoic acid <=> 2-Propylsuccinic acid (R08333)

Pathways:
  Drug metabolism - cytochrome P450 (rn00982)
